Relations of Homo sapiens LINC02909 in Comparative Toxicogenomics Database, through Pathway Commons

LINC02909 is affected by 4,4'-sulfonyldiphenol [PMID 31601247]; benzo[a]pyrene [PMID 27901495]; fulvestrant [PMID 31601247]; methotrexate [PMID 24449571].